Diminished proliferation of activated B lymphocytes leads to Diminished differentiation of activated B lymphocytes
Key event relationship 3704, AOP-Wiki
Upstream event: Diminished proliferation of activated B lymphocytes
Downstream event: Diminished differentiation of activated B lymphocytes

Part of:
- PPARgamma activation leads to a diminished vaccine response (AOP 618)